IKBKG homotrimer complex (NF-kappa-B essential modulator, IKBKG, UniProt Q9Y6K9)

Organism: Homo sapiens

Function:
Regulatory subunit of the IKK core complex which phosphorylates inhibitors of NF-kappa-B thus leading to the dissociation of the inhibitor/NF-kappa-B complex and ultimately the degradation of the inhibitor. Its binding to scaffolding polyubiquitin seems to play a role in IKK activation by multiple signaling receptor pathways. However, the specific type of polyubiquitin recognized upon cell stimulation (either 'Lys-63'-linked or linear polyubiquitin) and its functional importance is reported conflictingly. Also considered to be a mediator for TAX activation of NF-kappa-B. Could be implicated in NF-kappa-B-mediated protection from cytokine toxicity. Essential for viral activation of IRF3. Involved in TLR3- and IFIH1-mediated antiviral innate response; this function requires 'Lys-27'-linked polyubiquitination.